Target: ZNF768
Organism: Homo sapiens
Identifier: Q9H5H4
Protein name: Zinc finger protein 768

Regulation collected from pathway and interaction resources:
- ATM (Serine-protein kinase ATM) acts on ZNF768 [SPIKE; PMID 17525332]
- Signalling regulators without a cited paper, each acts on ZNF768: MTOR [HPRD, PhosphoSite, iPTMnet, phosphoELM]
- Phosphorylation at Ser139 by MTOR [HPRD, PhosphoSite, phosphoELM]

Intercellular roles and location: intracellular